L-valine biosynthesis

Organism: Saccharomyces cerevisiae S288C
Source: YeastCyc 27.5

Identifier: VALSYN-PWY
Pathway class: L-valine Biosynthesis
Part of: superpathway of branched chain amino acid biosynthesis
Linked pathways: pyruvate -> glycolysis
Evidence: computational, experimental
References: PMID 3289762

Reaction steps:
1. H+ + 2 pyruvate => (S)-2-acetolactate + CO2 (EC 2.2.1.6; ACETOLACTSYN-RXN)
   enzyme: acetolactate synthase, encoded by ILV2 (YMR108W) + ILV6 (YCL009C)
2. (S)-2-acetolactate + NADPH + H+ => (2R)-2,3-dihydroxy-3-methylbutanoate + NADP+ (EC 1.1.1.86; ACETOLACTREDUCTOISOM-RXN)
   enzyme: acetohydroxyacid reductoisomerase, encoded by ILV5 (YLR355C)
3. (2R)-2,3-dihydroxy-3-methylbutanoate => 3-methyl-2-oxobutanoate + H2O (EC 4.2.1.9; DIHYDROXYISOVALDEHYDRAT-RXN)
   enzyme: dihydroxy-acid dehydratase, encoded by ILV3 (YJR016C)
4. L-glutamate + 3-methyl-2-oxobutanoate <=> L-valine + 2-oxoglutarate (EC 2.6.1.42; BRANCHED-CHAINAMINOTRANSFERVAL-RXN)
   enzyme: branched-chain amino acid transaminase, encoded by BAT2 (YJR148W); evidence: PMID 8798704, 10989445, 8702755
   enzyme: L-valine:2-oxoglutarate aminotransferase, encoded by BAT1 (YHR208W); evidence: experimental, PMID 8798704, 8702755

Genes (6): ILV2, ILV6, ILV5, ILV3, BAT2, BAT1
